A KEGG ortholog group

Reactions catalysed:
  L-Oleandrosyl-oleandolide + dTDP-D-desosamine <=> Oleandomycin + dTDP (R06457)

Pathways:
  Biosynthesis of 12-, 14- and 16-membered macrolides (map00522)
  Type I polyketide structures (map01052)
  Metabolic pathways (map01100)
  Biosynthesis of secondary metabolites (map01110)

Modules:
  Oleandomycin biosynthesis, malonyl-CoA + methylmalonyl-CoA => 8,8a-deoxyoleandolide => oleandomycin (M00775)

Functional classification:
  KEGG Orthology (KO) > Brite Hierarchies > Protein families: metabolism > Polyketide biosynthesis proteins
  Polyketide biosynthesis proteins > Polyketide tailoring proteins > Glycosyltransferase

The ortholog described above: desosaminyltransferase OleGI
KEGG ortholog K16010
Symbol: oleGI

Cross-references:
  CAZy: GT1

References:
  Olano C et al. Analysis of a Streptomyces antibioticus chromosomal region involved in oleandomycin biosynthesis, which encodes two glycosyltransferases responsible for glycosylation of the macrolactone ring. Mol Gen Genet 259:299-308 (1998) PMID:9749673
  Doumith M et al. Interspecies complementation in Saccharopolyspora erythraea : elucidation of the function of oleP1, oleG1 and oleG2 from the oleandomycin biosynthetic gene cluster of Streptomyces antibioticus and generation of new erythromycin derivatives. Mol Microbiol 34:1039-48 (1999) doi:10.1046/j.1365-2958.1999.01666.x
